Kinetic measurements of one enzymatic reaction
Clostridium sporogenes: cinnamoyl-CoA:phenyllactate CoA-transferase (EC 2.8.3.17), fldA (Q93AM1). Source: The involvement of coenzyme A esters in the dehydration of (R)-phenyllactate to (E)-cinnamate by Clostridium sporogenes (PMID 10849007).
  - forward direction; pH 7, 25 °C; concentration(Phenylpropanoate) 0 to 0.0015 M, Vmax 0.00012 katal g^-1, Km(Phenylpropanoate) 9e-06 to 1.5e-05 M, concentration(Cinnamoyl-CoA) 1.4e-05 to 5.1e-05 M
  - forward direction; pH 7, 25 °C; Km(Cinnamoyl-CoA) 3e-06 to 1.9e-05 M, concentration(Phenylpropanoate) 3e-06 to 5.7e-05 M, concentration(Cinnamoyl-CoA) 1.4e-05 to 5.1e-05 M, Vmax 8.834e-05 katal g^-1

Reaction: Cinnamoyl-CoA + Phenylpropanoate <-> trans-Cinnamate + Phenylpropionyl-CoA (SABIO-RK)
MetaNetX Reaction: MNXR172523